Organism: Homo sapiens

Regulation collected from pathway and interaction resources:
1. CAV3+DAG1+DMD+DTNA+DTNB+LAMA2+NOS1+SGCA+SGCB+SGCD+SGCG+SNTA1+SNTB1+SNTB2+SNTG1+SNTG2 complex activates [this complex] [SIGNOR; PMID 22626542]

Intercellular roles and location: cell surface, ion channel, plasma membrane, receptor, transmembrane, transporter

Target: GABRA6+GABRB2+GABRD
Identifier: complex of O14764_P47870_Q16445